KLHL13: innate immunity interactions
Curated in InnateDB. Organism: Homo sapiens.

KLHL13 interacts with CUL3 (physical association). affinity chromatography technology, PMID 19995937; affinity chromatography technology, PMID 17543862; affinity chromatography technology, PMID 21145461; affinity chromatography technology, PMID 19295130; anti tag coimmunoprecipitation, epithelial cell, embryonic kidney cell line, PMID 21145461